CAMSAP3 (Homo sapiens): relations recorded in Comparative Toxicogenomics Database

CAMSAP3 is affected by FR900359 [PMID 37730182]; Resveratrol [PMID 23557933]; S-(1,2-dichlorovinyl)-L-cysteine [PMID 35811015]; aflatoxin B1 [PMID 20106945]; aristolochic acid A [PMID 33212167]; benzo[a]pyrene [PMID 21632981, 32234424]; bisphenol A [PMID 31601247]; caffeine [PMID 35688186]; calcitriol [PMID 26485663]; cisplatin [PMID 27392435]; cyclosporin A [PMID 20106945]; dicrotophos [PMID 28302478]; lipopolysaccharide [PMID 35811015]; methylisothiazolinone [PMID 31629900]; nickel atom [PMID 24768652]; niclosamide [PMID 31398420, 36318118]; quercetin [PMID 21632981]; silicon dioxide [PMID 25895662]; sunitinib [PMID 31533062]; trichostatin A [PMID 24935251, 28542535]; urethane [PMID 28818685]; valproic acid [PMID 29154799].